Pathway figure: Targeting Microglial Alpha-Synuclein/TLRs/NF-kappaB/NLRP3 Inflammasome Axis in Parkinson’s Disease
Paper: Targeting Microglial α-Synuclein/TLRs/NF-kappaB/NLRP3 Inflammasome Axis in Parkinson’s Disease. Yunna Li, et al. Front Immunol. 2021;12:719807. PMC8531525, F1
Automatic matches of the figure's words to Homo sapiens gene names (unchecked): TLR2, NLRP3, TLR4, SNCA, MIR300, SIRT3

Caption: NLRP3 inflammasome activation evoked by α-syn aggregates. In Parkinson’s disease, the imbalance between the α-syn synthesis and clearance contributes to the aggregation and accumulation of α-syn in the neurons. Neurons release α-syn in distinct ways, including passive and active mechanisms; the type of release depends on the different forms of α-syn. Exosomes are also involved in the release of aggregated α-syn. The α-syn aggregates released into the extracellular space provide the priming signal for the activation of NLRP3 through binding to TLR2, triggering NF-κB-dependent upregulation of NLRP3 and production of pro-inflammatory cytokine. In addition, α-syn aggregates impair mitochondrial function following the internalization of α-syn fibrils by microglia, thereby inducing the generation of mtDNA and mtROS. Several molecular mechanisms have been proposed for mitochondrial dysfunction, including the reduction of SIRT3 via the AMPKα-CREB signaling pathway, the blockage of TOM20 and the engagement of CD11b. The aforementioned process provides the second “activation” signal for the activation of the NLRP3 inflammasome, which induces activated caspase-1-mediated release of mature IL-1β and IL-18. The inflammatory cytokines are capable of augmenting cytotoxicity and α-syn accumulation. Several therapeutic approaches exert a neuroprotection effect by targeting the α-syn/TLRs/NF-κB/NLRP3 process, including immune antibodies, molecular compounds, the repurpose of pre-existing drugs and natural extracts. NLRP3, leucine-rich repeat- and pyrin domain-containing 3; TLRs, toll like receptors; IL-1β, interleukin-1β; IL-18, interleukin-18; NF-κB, nuclear factor kappa light chain enhancer of activated B cells; TOM20, the translocase of the outer membrane receptors; CD11b, the α chain of a non-covalently associated heterodimeric transmembrane receptor integrin αMβ2; ASC, apoptosis-associated speck-like protein; SIRT3, nicotinamide adenine dinucleotide-dependent deacetylase.
